Network: TDP-43-regulated splicing
KEGG network element N01154, Homo sapiens
Type: Reference

Definition:
mRNA(pre) -- TARDBP -> mRNA

Steps:
(1) mRNA(pre) (RNA) is converted or moved to mRNA (RNA) by TARDBP.

Metabolites:
- RNA (C00046)
- RNA (C00046)

Genes:
- TARDBP; TAR DNA binding protein (GeneID 23435)

Network maps:
- Amyotrophic lateral sclerosis (nt06464)

Pathways:
- Nucleocytoplasmic transport (hsa03013)

References:
- Tollervey JR et al. Characterizing the RNA targets and position-dependent splicing regulation by TDP-43. Nat Neurosci 14:452-8 (2011) PMID:21358640
- Verma A. Altered RNA metabolism and amyotrophic lateral sclerosis. Ann Indian Acad Neurol 14:239-44 (2011) PMID:22346009
